Receptor: Ephb4
Organism: Mus musculus
Protein name: Ephrin type-B receptor 4

Ligands in cell-cell communication lists:
- Efnb1 (Ephrin-B1): listed by Baccin 2020, Cain 2020, CellChatDB v2, CellTalkDB, ConnectomeDB2025, Ding 2016, LIANA mouse consensus, NicheNet v1, OmniPath ligrecextra, Skelly 2018; EPHB signalling; cell-cell contact; stimulation; membrane ligand; curators' verdict: correct; PMID 15114347, 28408722, 11114742, 22568954, 24003208, 9330863
- Efnb2 (Ephrin-B2): listed by Baccin 2020, Cain 2020, CellChatDB v2, CellTalkDB, ConnectomeDB2025, Ding 2016, LIANA mouse consensus, NicheNet v1, OmniPath ligrecextra, Skelly 2018; EPHB signalling; cell-cell contact; stimulation; membrane ligand; curators' verdict: correct; PMID 15114347, 10518221, 12051776, 16357318, 22568954, 24348920, 7534404, 9718367, 26481148, 33961781, 24003208, 16867992, 18988627, 9576626, 11114742, 23331499
- Efnb3 (Ephrin-B3): listed by Baccin 2020, Cain 2020, CellChatDB v2, ConnectomeDB2025, Ding 2016, LIANA mouse consensus, NicheNet v1, OmniPath ligrecextra, Skelly 2018; EPHB signalling; cell-cell contact; membrane ligand; curators' verdict: correct; PMID 15114347, 22568954, 8755474, 24003208, 11114742, 9330863
- Epo (Erythropoietin): listed by ConnectomeDB2025, LIANA mouse consensus, NicheNet v1; inferred from the human pair; predicted; PMID 26481148
- Efna4 (Ephrin-A4): listed by ConnectomeDB2025, NicheNet v1; predicted; PMID 22568954
- App (Amyloid-beta precursor protein): listed by NicheNet v1; predicted
- Dsc2 (Desmocollin-2): listed by NicheNet v1; predicted
- Dsg2 (Desmoglein-2): listed by NicheNet v1; predicted
- Efna1 (Ephrin-A1): listed by NicheNet v1; predicted
- Efna2 (Ephrin-A2): listed by NicheNet v1; predicted
- Efna3 (Ephrin-A3): listed by NicheNet v1; predicted
- Efna5 (Ephrin-A5): listed by NicheNet v1; predicted
- H2-Ea-ps: listed by NicheNet v1; predicted
- H2-T23 (H-2 class I histocompatibility antigen, D-37 alpha chain): listed by NicheNet v1; predicted
- Jag2 (Protein jagged-2): listed by NicheNet v1; predicted
- Pcdh7: listed by NicheNet v1; predicted